A KEGG ortholog group

Reactions catalysed:
- Quinone + Succinate <=> Hydroquinone + Fumarate (R02164)

Pathways:
- Citrate cycle (TCA cycle) (map00020)
- Oxidative phosphorylation (map00190)
- Metabolic pathways (map01100)
- Biosynthesis of secondary metabolites (map01110)
- Microbial metabolism in diverse environments (map01120)
- Carbon metabolism (map01200)
- Thermogenesis (map04714)
- Non-alcoholic fatty liver disease (map04932)
- Alzheimer disease (map05010)
- Parkinson disease (map05012)
- Amyotrophic lateral sclerosis (map05014)
- Huntington disease (map05016)
- Prion disease (map05020)
- Pathways of neurodegeneration - multiple diseases (map05022)
- Chemical carcinogenesis - reactive oxygen species (map05208)
- Diabetic cardiomyopathy (map05415)

Modules:
- Citrate cycle (TCA cycle, Krebs cycle) (M00009)
- Citrate cycle, second carbon oxidation, 2-oxoglutarate => oxaloacetate (M00011)
- Succinate dehydrogenase (ubiquinone) (M00148)

Diseases:
- Malignant paraganglioma (H01510)
- Gastrotintestinal stromal tumor (H01591)
- Pheochromocytoma/paraganglioma syndrome (H02538)
- Paraganglioma and gastric stromal sarcoma (H03073)

The ortholog described above: succinate dehydrogenase (ubiquinone) cytochrome b560 subunit
KEGG ortholog K00236
Symbol: SDHC, SDH3

Genes in model organisms:
- Homo sapiens (human): SDHC
- Mus musculus (house mouse): Sdhc
- Drosophila melanogaster (fruit fly): SdhCL, SdhC
- Caenorhabditis elegans (nematode): mev-1
- Saccharomyces cerevisiae (budding yeast): SDH3, SHH3
- Arabidopsis thaliana (thale cress): SDH3-2, SDH3-1
- Rattus norvegicus (rat): Sdhc
- Danio rerio (zebrafish): sdhc
- Schizosaccharomyces pombe (fission yeast): sdh3
- Oryza sativa japonica (Japanese rice): OsJ_05172, OsJ_24481

Cross-references:
- COG: COG2009

References:
- Elbehti-Green A et al. Characterization of the human SDHC gene encoding of the integral membrane proteins of succinate-quinone oxidoreductase in mitochondria. Gene 213:133-40 (1998) PMID:9714607
